Pathway figure: Summary of environmentally responsive signaling pathways and Streptococcus interactive mechanisms in C
Paper: Streptococcus gordonii Modulates Candida albicans Biofilm Formation through Intergeneric Communication  . Caroline V. Bamford, et al. Infect Immun. 2009 Sep;77(9):3696-3704. PMC2737996, F5
Automatic matches of the figure's words to Homo sapiens gene names (unchecked): BUB1B, ADCY1, ADCY2, ADCY3, ADCY4, ADCY5, ADCY6, ADCY7, ADCY8, ADCY9, ADCY10, CHEK1, MAP2K2, MAPK1, MAPK3, MAPK11, MAPK12, MAPK13, MAPK14, MAPK8, MAPK9, MAPK10, FGFR3, PRKAR1A, PRKAR1B, PRKAR2A, PRKAR2B, PRKACA, PRKACB, PRKACG, PRRT2, PRKCA, PRKCB, PRKCD, PRKCE, PRKCG, PRKCH, PRKCI, PRKCQ, PRKCZ, PRKD3, HIRA, UBQLN3, BCR, BCRP1, CS, FN1

Caption: Summary of environmentally responsive signaling pathways and Streptococcus interactive mechanisms in C. albicans. (A) Pathways associated with hyphal development or biofilm formation, based on information from references , , , , and . Various environmental cues (top) interact with cell surface receptors to activate intracellular signaling pathways, leading to transcription factor modulation. cAMP, cyclic AMP; MAPKKK, MAP kinase kinase kinase; MAPKK, MAP kinase kinase; MAPK, MAP kinase; AC, adenylate cyclase; PM, plasma membrane. (B) Proposed interactions of S. gordonii with C. albicans resulting in stimulation of hyphal development and biofilm formation. Streptococcus cells produce diffusible signals (DS) mediated in part through activity of luxS, which might include metabolic by-products, such as H2O2. The effects of these diffusible signals may be intensified by contact signals (CS) generated through attachment of S. gordonii to C. albicans receptors expressed on mother cells or hyphae. Streptococci also appear to suppress the inhibitory effects of farnesol (Fnl) on hyphal formation, which does not involve farnesol inactivation. This may suggest that an alternative signal response generated through recognition of S. gordonii overcomes the repression of morphogenesis as a result of the farnesol-responsive signaling pathway.
